MNXR196520: D-mannose isomerase

Reaction: aldehydo-D-mannose = D-fructose
Mass and charge balanced.
Compounds:
- aldehydo-D-mannose (MNXM1105806; chebi:37675), C6H12O6, charge 0, SMILES O=C[C@@H](O)[C@@H](O)[C@H](O)[C@H](O)CO
- D-fructose (MNXM1363862; chebi:37721), C6H12O6, charge 0, SMILES OC[C@H]1OC(O)(CO)[C@@H](O)[C@@H]1O
EC numbers: 5.3.1.7 (mannose isomerase)

The same reaction in each source database:
- ModelSEED rxn20180 (D-mannose isomerase; D-mannose aldose-ketose-isomerase; D-mannose ketol-isomerase; MANNOSE-ISOMERASE-RXN.c; mannose isomerase): MANNOSE = C10906
